Type: protein
Organism: Homo sapiens

Targets:
1. [this protein] up-regulates Adipogenesis (phenotype) (indirect). PMID 16150867
2. [this protein] up-regulates the activity of JUN (indirect). PMID 17681149
3. [this protein] up-regulates M2_polarization (phenotype) (indirect). PMID 17681149
4. [this protein] represses the expression of NfKb-p65/p50 (complex) (indirect). PMID 17681149
5. [this protein] down-regulates the activity of PTEN. PMID 23128507
6. [this protein] down-regulates STAT3 (indirect). PMID 17681149
7. [this protein] down-regulates the activity of ACADM by binding. PMID 28974683
8. [this protein] down-regulates HDAC1 by relocalization. PMID 16431920
9. [this protein] increases the expression of ABCG2 by transcriptional regulation (indirect). PMID 16785230
10. [this protein] increases the expression of ARNTL by transcriptional regulation. PMID 19041764
11. [this protein] up-regulates the activity of CEBPA by transcriptional regulation (indirect). PMID 16431920
12. [this protein] increases the expression of CPT1B by transcriptional regulation (indirect). PMID 15356291
13. [this protein] increases the expression of CXCR2 by transcriptional regulation. PMID 18292390
14. [this protein] up-regulates FABP4 by transcriptional regulation (indirect). PMID 8943212
15. [this protein] increases the expression of FABP4 by transcriptional regulation (indirect). PMID 8943212
16. [this protein] increases the expression of IL10 by transcriptional regulation (indirect). PMID 20553736
17. [this protein] increases the expression of NR1D1 by transcriptional regulation. PMID 12821652
18. [this protein] increases the expression of PPARGC1A by transcriptional regulation. PMID 32991581
19. [this protein] increases the expression of UCP1 by transcriptional regulation. PMID 32991581
20. [this protein] represses the expression of CTNNB1 by transcriptional regulation (indirect). PMID 20303941
21. [this protein] represses the expression of GLS by transcriptional regulation (indirect). PMID 33754076

Regulator: PPARG
Identifier: P37231
Protein name: Peroxisome proliferator-activated receptor gamma